CadR-PbrR regulon
Paracoccus denitrificans PD1222, RegPrecise 3

Biological process: Lead resistance; Cadmium resistance
Effector: Lead ion, (Pb2+); Cadmium, ion (Cd2+)
Regulator family: MerR
Regulator locus tag: Pden_0211, Pden_2343, Pden_4523
Regulog: CadR-PbrR - Rhodobacterales
Regulator type: Transcription factor
Regulation mode: activator
Size: 2 genes in 2 operons
Method: comparative genomics reconstruction; positions are relative to the first gene's start codon

Regulated operons:
- cadA. Site: AACCTCTAGTTGCTAGAGATC at -37 (score 5.8). Genes: cadA (Pden_0212): Lead, cadmium, zinc and mercury transporting ATPase (EC 3.6.3.3).
- cadA. Site: AAGCTCTAGTCGCTAGAGGAA at -75 (score 6.1). Genes: cadA (Pden_2344): Lead, cadmium, zinc and mercury transporting ATPase (EC 3.6.3.3).
